One subsystem of Model Exported from COBRA Toolbox (BioModels MODEL2408040004), a genome-scale metabolic model of an unnamed organism: 9 reactions and 9 genes.

reaction | equation | compartment | EC | gene rule | PMID
HIS1 | Adenosine 5'-triphosphate + 5-Phospho-alpha-D-ribose 1-diphosphate <-> Pyrophosphate + Phosphoribosyl-ATP | cytoplasm | 2.4.2.17 | COBRAProtein203 or COBRAProtein204 | -
HIS2 | H2O + Phosphoribosyl-ATP -> Pyrophosphate + Phosphoribosyl-AMP | cytoplasm | 3.6.1.31 | COBRAProtein205 | -
HIS3 | H2O + Phosphoribosyl-AMP -> 5-(5-Phospho-D-ribosylaminoformimino)-1-(5-phosphoribosyl)-imidazole-4-carboxamide | cytoplasm | 3.5.4.19 | COBRAProtein205 | -
HIS4 | 5-(5-Phospho-D-ribosylaminoformimino)-1-(5-phosphoribosyl)-imidazole-4-carboxamide -> N-(5'-Phospho-D-1'-ribulosylformimino)-5-amino-1-(5''-phospho-D-ribosyl)-4-imidazolecarboxamide | cytoplasm | 5.3.1.16 | COBRAProtein206 | -
HIS5 | L-Glutamine + N-(5'-Phospho-D-1'-ribulosylformimino)-5-amino-1-(5''-phospho-D-ribosyl)-4-imidazolecarboxamide -> L-Glutamate + 1-(5'-Phosphoribosyl)-5-amino-4-imidazolecarboxamide + D-erythro-1-(Imidazol-4-yl)glycerol 3-phosphate | cytoplasm | 4.3.2.10 | COBRAProtein207 or COBRAProtein208 | -
HIS6 | D-erythro-1-(Imidazol-4-yl)glycerol 3-phosphate -> H2O + 3-(Imidazol-4-yl)-2-oxopropyl phosphate | cytoplasm | 4.2.1.19 | COBRAProtein209 | -
HIS7 | L-Glutamate + 3-(Imidazol-4-yl)-2-oxopropyl phosphate <-> 2-Oxoglutarate + L-Histidinol phosphate | cytoplasm | 2.6.1.9 | COBRAProtein210 | -
HIS9 | NAD+ + L-Histidinol <-> Hydron + NADH + L-Histidinal | cytoplasm | 1.1.1.23 | COBRAProtein211 | -
HIS10 | H2O + NAD+ + L-Histidinal <-> L-Histidine + Hydron + NADH | cytoplasm | 1.1.1.23 | COBRAProtein211 | -

Subsystem: Histidine metabolism